Organism: Homo sapiens

Regulation collected from pathway and interaction resources:
Signalling regulators without a cited paper, each activates [this gene product]: BMP2 [Wang]
FOXP3 (Forkhead box protein P3) regulates transcription of [this gene product] [HTRIdb; PMID 20554955]
Binding partners, no direction known: ATXN1 [HPRD, SPIKE; PMID 16713569, 17145710]; FANCC [HINT, HPRD, Lit-BM-17; PMID 10572087, 11986317, 14499622]; RHOXF2 [HINT, HPRD, IntAct, SPIKE; PMID 26871637, 16189514, 19447967, 20211142]; TXNIP [HPRD, Lit-BM-17; PMID 12821938]; ZBTB16 [HPRD, Lit-BM-17, SPIKE; PMID 10572087]

Intercellular roles and location: intracellular

Target: ZBTB32
Identifier: Q9Y2Y4
Protein name: Zinc finger and BTB domain-containing protein 32